MNXR132341: ceramidase

Reaction: sphing-4-enine (MNXM1364420) + H(+) (MNXM1) + tetradecanoate (MNXM314) = N-Myristoyl-D-sphingosine (MNXM168577) + H2O (WATER)
Mass and charge balanced.
Compounds:
- sphing-4-enine (MNXM1364420; chebi:26743), C18H37NO2, charge 0, SMILES CCCCCCCCCCCCCC=C[C@@H](O)[C@@H](N)CO
- H(+) (MNXM1; mnx:PROTON), H, charge 1, SMILES [H+]
- tetradecanoate (MNXM314; chebi:30807), C14H27O2, charge -1, SMILES CCCCCCCCCCCCCC(=O)[O-]
- N-Myristoyl-D-sphingosine (MNXM168577; sabiorkM:29411), C32H63NO3, charge 0, SMILES CCCCCCCCCCCCC/C=C/[C@@H](O)[C@@H](CO)N=C(O)CCCCCCCCCCCCC
- H2O (WATER; mnx:WATER), H2O, charge 0, SMILES [H]O[H]
EC numbers: 3.5.1.23 (ceramidase)

The same reaction in each source database:
- SABIO-RK 13799: H2O + N-Myristoyl-D-sphingosine = Myristic acid + Sphingosine
